sporopollenin precursors biosynthesis

Organisms with evidence: Arabidopsis thaliana col
Source: MetaCyc

Reactions in order:
1. lauroyl-CoA + H2O => H+ + laurate + coenzyme A (EC 3.1.2.2; RXN-9627)
   enzyme: Cytosolic acyl coenzyme A thioester hydrolase [Homo sapiens], encoded by ACOT7 (O00154); located in cytosol, mitochondrion, cytoplasm, nuclear lumen
   enzyme: lauroyl-CoA hydrolase [Homo sapiens], encoded by ACOT2 (P49753); located in mitochondrion, mitochondrial lumen, peroxisome
   enzyme: lauroyl-CoA hydrolase [Homo sapiens], encoded by ACOT4 (Q8N9L9); located in peroxisome
   enzyme: lauroyl-CoA hydrolase [Homo sapiens], encoded by ACOT1 (Q86TX2); located in cytosol, cytoplasm
   enzyme: lauroyl-CoA thioesterase [Arabidopsis thaliana], encoded by ACH2 (At1g01710)
2. laurate + a reduced [NADPH-hemoprotein reductase] + oxygen => 7-hydroxylaurate + an oxidized [NADPH-hemoprotein reductase] + H2O (EC 1.14.14.130; RXN-12186)
   enzyme: laurate 7-monooxygenase [Arabidopsis thaliana], encoded by CYP703A2 (At1g01280)
3. coenzyme A + 7-hydroxylaurate + ATP => 7-hydroxylauroyl-CoA + diphosphate + AMP (EC 6.2.1.2, 6.2.1.3; RXN-12184)
   enzyme: 7-hydroxylauroyl-CoA synthetase [Arabidopsis thaliana], encoded by ACOS5 (At1g62940)
4. 7-hydroxylauroyl-CoA + 3 malonyl-CoA + 2 H+ => 2-(8-hydroxy-2-oxotridecyl)-6-oxopyran-4-olate + 3 CO2 + 4 coenzyme A (RXN-16407)
   enzyme: tetraketide alpha-pyrone synthase, gene not recorded
5. 2-(8-hydroxy-2-oxotridecyl)-6-oxopyran-4-olate + NADPH + H+ => 2-(2,8-dihydroxytridecyl)-6-oxopyran-4-olate + NADP+ (EC 1.1.1.-; RXN-16406)
   enzyme: tetraketide alpha-pyrone reductase, gene not recorded
6. palmitoyl-CoA + H2O => H+ + palmitate + coenzyme A (EC 3.1.2.2; PALMITOYL-COA-HYDROLASE-RXN)
   enzyme: palmitoyl-CoA hydrolase [Homo sapiens], encoded by ACOT1 (Q86TX2); located in cytosol, cytoplasm
   enzyme: Acyl-coenzyme A thioesterase 8 [Homo sapiens], encoded by ACOT8 (O14734); located in peroxisomal lumen, peroxisome, mitochondrion, cytoplasm
   enzyme: acyl-coenzyme A thioester hydrolase, gene not recorded
   enzyme: Cytosolic acyl coenzyme A thioester hydrolase-like [Homo sapiens], encoded by ACOT7L (Q6ZUV0); located in nuclear lumen, cytosol, cytoplasm
   enzyme: palmitoyl-CoA thioesterase [Arabidopsis thaliana], encoded by ACH2 (At1g01710)
   enzyme: palmitoyl-CoA hydrolase [Homo sapiens], encoded by ACOT4 (Q8N9L9); located in peroxisome
   enzyme: palmitoyl-CoA hydrolase [Homo sapiens], encoded by ACOT2 (P49753); located in mitochondrion, mitochondrial lumen, peroxisome
   enzyme: palmitoyl-CoA hydrolase, gene not recorded (protein PHYLLO [multifunctional])
   enzyme: Cytosolic acyl coenzyme A thioester hydrolase [Homo sapiens], encoded by ACOT7 (O00154); located in cytosol, mitochondrion, cytoplasm, nuclear lumen
   enzyme: palmitoyl-CoA thioesterase [Arabidopsis thaliana], encoded by PHYLLO; located in chloroplast
   enzyme: palmitoyl-CoA thioesterase [Homo sapiens], encoded by @TAX-9606
7. palmitate + oxygen + a reduced [NADPH-hemoprotein reductase] => 16-hydroxypalmitate + an oxidized [NADPH-hemoprotein reductase] + H2O (EC 1.14.14.80; RXN-16398)
   enzyme: palmitate ω-hydroxylase [Oryza sativa], encoded by CYP704B2 (Q8S7V0)
   enzyme: palmitate ω-hydroxylase [Arabidopsis thaliana], encoded by CYP704B1 (At1g69500), CYP86A8 (At2g45970)
8. 16-hydroxypalmitate + coenzyme A + ATP => 16-hydroxypalmitoyl-CoA + diphosphate + AMP (EC 6.2.1.3; RXN-16389)
   enzyme: 16-hydroxypalmitoyl-CoA synthetase [Arabidopsis thaliana], encoded by LACS2 (At1g49430)
9. 16-hydroxypalmitoyl-CoA + 2 NADPH + 2 H+ => 1,16-hexadecane-diol + coenzyme A + 2 NADP+ (EC 1.2.1.84; RXN-16403)
   enzyme: alcohol-forming 16-hydroxypalmitoyl-CoA reductase [Arabidopsis thaliana], encoded by FAR2 (At3g11980)
10. oleoyl-CoA + H2O => H+ + oleate + coenzyme A (EC 3.1.2.2; RXN-9666)
   enzyme: oleoyl-CoA hydrolase [Homo sapiens], encoded by ACOT1 (Q86TX2); located in cytosol, cytoplasm
   enzyme: oleoyl-CoA thioesterase [Arabidopsis thaliana], encoded by ACH2 (At1g01710)
   enzyme: oleoyl-CoA hydrolase [Homo sapiens], encoded by ACOT2 (P49753); located in mitochondrion, mitochondrial lumen, peroxisome
   enzyme: oleoyl-CoA hydrolase [Homo sapiens], encoded by ACOT4 (Q8N9L9); located in peroxisome
11. oleate + oxygen + a reduced [NADPH-hemoprotein reductase] => 18-hydroxyoleate + an oxidized [NADPH-hemoprotein reductase] + H2O (EC 1.14.14.80; RXN-16400)
   enzyme: oleate ω-hydroxylase [Arabidopsis thaliana], encoded by CYP704B1 (At1g69500), CYP86A8 (At2g45970)
   enzyme: oleate 18-hydroxylase [Arabidopsis thaliana], encoded by CYP86A1 (At5g58860); located in endoplasmic reticulum
   enzyme: oleate ω-hydroxylase [Oryza sativa], encoded by CYP704B2 (Q8S7V0)
12. 18-hydroxyoleate + coenzyme A + ATP => 18-hydroxyoleoyl-CoA + diphosphate + AMP (EC 6.2.1.3; RXN-16402)
   enzyme: fatty acyl-CoA synthetase, gene not recorded
13. 18-hydroxyoleoyl-CoA + 2 NADPH + 2 H+ => (9Z)-octadec-9-ene-1,18-diol + coenzyme A + 2 NADP+ (EC 1.2.1.84; RXN-16404)
   enzyme: alcohol-forming 18-hydroxyoleoyl-CoA reductase [Arabidopsis thaliana], encoded by FAR2 (At3g11980)
14. stearoyl-CoA + H2O => H+ + stearate + coenzyme A (EC 3.1.2.2; RXN-9624)
   enzyme: stearoyl-CoA hydrolase [Homo sapiens], encoded by ACOT1 (Q86TX2); located in cytosol, cytoplasm
   enzyme: stearoyl-CoA hydrolase [Homo sapiens], encoded by ACOT2 (P49753); located in mitochondrion, mitochondrial lumen, peroxisome
   enzyme: stearoyl-CoA hydrolase [Homo sapiens], encoded by ACOT4 (Q8N9L9); located in peroxisome
   enzyme: Cytosolic acyl coenzyme A thioester hydrolase [Homo sapiens], encoded by ACOT7 (O00154); located in cytosol, mitochondrion, cytoplasm, nuclear lumen
   enzyme: stearoyl-CoA thioesterase [Arabidopsis thaliana], encoded by ACH2 (At1g01710)
15. stearate + oxygen + a reduced [NADPH-hemoprotein reductase] => 18-hydroxystearate + an oxidized [NADPH-hemoprotein reductase] + H2O (EC 1.14.14.80; RXN-16399)
   enzyme: stearate ω-hydroxylase [Arabidopsis thaliana], encoded by CYP704B1 (At1g69500)
16. 18-hydroxystearate + coenzyme A + ATP => 18-hydroxystearoyl-CoA + diphosphate + AMP (EC 6.2.1.3; RXN-16401)
   enzyme: fatty acyl-CoA synthetase, gene not recorded
17. 18-hydroxystearoyl-CoA + 2 NADPH + 2 H+ => 1,18-octadecane-diol + coenzyme A + 2 NADP+ (EC 1.2.1.84; RXN-16405)
   enzyme: alcohol-forming 18-hydroxystearoyl-CoA reductase [Arabidopsis thaliana], encoded by FAR2 (At3g11980)
18. 7-hydroxylauroyl-CoA + 2 NADPH + 2 H+ => dodecane-1,7-diol + coenzyme A + 2 NADP+ (EC 1.2.1.84; RXN-16408)
   enzyme: alcohol-forming 7-hydroxylauroyl-CoA reductase [Arabidopsis thaliana], encoded by FAR2 (At3g11980)
   follows step 3

Genes (17): ACOT7, ACOT2, ACOT4, ACOT1, ACH2, CYP703A2, ACOS5, ACOT8, ACOT7L, PHYLLO, @TAX-9606, CYP704B2, CYP704B1, CYP86A8, LACS2, FAR2, CYP86A1

Identifier: PWY-6733
Synonyms: sporopollenin monomer biosynthesis
Pathway class: Metabolic Clusters; Plant Cell Structures
Expected taxonomic range: Embryophyta
References: PMID 9351246, 14713155, 14756310, 21275644, 19218397, 19700560, 21193572, 21193570, 23756817, 17496121

Summary:
General Background

The pollen grain wall in most plant species has the same basic structure, although the size, shape and external morphology are species-specific. It consists of an outer and inner layer, called the exine and intine, respectively. The exine consists of an outer sculptured portion, the sexine, and a simpler inner layer, the nexine. The sculptured sexine is made up of radially directed rods, the bacula, which have enlarged heads that fuse to form a patterned wall, and the tectum, which is the outermost edge of the exine. The exine wall has important roles in protecting the pollen from various environmental stresses and bacterial attacks when it moves from the anther to the stigma, and in the species-specific adhesion of pollen grains to the female stigma cells [PMID 14756310].

The interstices of the exine are coated with a sticky hydrophobic lipidic and proteinaceous layer known as the tryphine or pollen coat. A mojor component of the tryphine is sporopollenin - a complex polymer that confers physical strength, chemical inertness and elasticity to the exine. The chemical composition of sporopollenin remains poorly characterized due to its extreme resistance to chemical and biological degradations. However limited data indicates the presence of aliphatic polyhydroxy compounds and phenolic hydroxyl groups [PMID 14713155]. Several genes and their encoded enzymes involved in sporopollenin biosynthesis have been identified in the recent years [PMID 21193572, 19700560, 21193570, 17496121, 19218397]. The genetic and biochemical data further suggest that sporopollenin components include hydroxylated fatty acids and their derived tetraketide α-pyrones. The sporopollenin components are presumably coupled with ester and ether linkages. Nonetheless, the exact chemical nature of the sporopollenin polymer and its components still remains to be elucidated. For example, although in vitro enzyme characterization supports the presence of tetraketide α-pyrones, their occurrence has not been reported in Arabidopsis.

About This Pathway

The pathway starts with fatty acids synrthesized in the plastid - laurate, palmitate, stearate and oleate. These fatty acids are exported from the plastid and imported into the endoplasmic reticulum (ER) in their CoA-activated forms. Once they enter the ER, they are believed to be hydrolyzed to free fatty acids that are hydroxylated by P450 fatty acid monooxygenases. Two routes have been described. Laurate (C12:0) is hydroxylated at position 7 by a dedicated monooxygenase, encoded by the CYP703A2 gene [PMID 17496121]. The other three fatty acids are hydroxylated at the ω position by long-chain fatty acid ω-hydroxylase, encoded by CYP704B1 [PMID 19700560]. Once hydroxylated, the fatty acids are again esterified to coenzyme A in a reaction catalyzed by the fatty acyl-CoA synthetase encoded by ACOS5 [PMID 19218397] and exported from the ER to the cytosol..

The processes in the cytosol are not well understood, but a few enzymes are known to be involved. The alcohol-forming fatty acyl-CoA reductase encoded by the FAR2 gene is absoltely required, and is assumed to convert the hydroxylated fatty acyl-CoAs to fatty alcohols [PMID 9351246]. 7-hydroxylauroyl-CoA is also the substrate for the tetraketide α-pyrone synthases encoded by PKSA and PKSB, which convert it to the tetraketide α-pyrone 2-(8-hydroxy-2-oxotridecyl)-6-oxopyran-4-olate [PMID 21193570].

The genes involved in this pathway, CYP704B1, CYP703A2, ACOS5, PKSA, PKSB, TKPR1 and TKPR2, are tightly co-expressed.
